EC 1.14.12.8: 4-sulfobenzoate 3,4-dioxygenase

Reaction catalysed:
- 4-sulfobenzoate + NADH + O2 = 3,4-dihydroxybenzoate + sulfite + NAD(+)
Comments:
- A system, containing a reductase which is an iron-sulfur flavoprotein (FMN), an iron-sulfur oxygenase, and no independent ferredoxin.
Class: Oxidoreductases (EC 1.-.-.-) > Acting on paired donors, with incorporation or reduction of molecular oxygen. The oxygen incorporated need not be derived from O2 (EC 1.14.-.-) > With NADH or NADPH as one donor, and incorporation of two atoms of oxygen into one donor (EC 1.14.12.-)
Rhea reactions: 4-sulfobenzoate + NADH + O2 = 3,4-dihydroxybenzoate + sulfite + NAD(+) (RHEA:13937)
